Chorismate biosynthesis in Methanococcus aeolicus (strain ATCC BAA-1280 / DSM 17508 / OCM 812 / Nankai-3)

Class: Metabolic intermediate biosynthesis

Member: 3-phosphoshikimate 1-carboxyvinyltransferase, gene aroA (Maeo_0149), UniProt A6UTB9, EC 2.5.1.19
  3-phosphoshikimate + phosphoenolpyruvate => 5-O-(1-carboxyvinyl)-3-phosphoshikimate + phosphate [RHEA:21256]
  Location: Cytoplasm
  Evidence for the pathway: by sequence model

Sub-pathway: chorismate from D-erythrose 4-phosphate and phosphoenolpyruvate
Step 3 of 7: 3-dehydroquinate dehydratase, gene aroD (Maeo_0132), UniProt A6UTA2, EC 4.2.1.10
  3-dehydroquinate = 3-dehydroshikimate + H2O [RHEA:21096]
  Evidence for the pathway: by sequence model
Step 4 of 7: Shikimate dehydrogenase (NADP(+)), gene aroE (Maeo_0450), UniProt A6UU64, EC 1.1.1.25
  shikimate + NADP(+) = 3-dehydroshikimate + NADPH + H(+) [RHEA:17737]
  Evidence for the pathway: by sequence model
Step 7 of 7: Chorismate synthase, gene aroC (Maeo_0689), UniProt A6UUV1, EC 4.2.3.5
  5-O-(1-carboxyvinyl)-3-phosphoshikimate = chorismate + phosphate [RHEA:21020]
  Cofactors: FMNH2
  Evidence for the pathway: by sequence model
